fatty acid elongation
Organism: Saccharomyces cerevisiae S288C
Type: Gene Ontology causal activity model

Steps, upstream to downstream:
1. 3-oxoacyl-[acyl-carrier-protein] synthase activity, enabled by CEM1 [automatically integrated combinatorial: GO_REF:0000123]
   hydron + acyl-[acyl-carrier protein] => acetoacetyl-[acp] + carbon dioxide + acyl-carrier protein [GO_REF:0000123]
   occurs in: cytosol [GO_REF:0000123]
   part of: fatty acid elongation [GO_REF:0000123]
   provides input for step 4 (FAS2 3-oxoacyl-[acyl-carrier-protein] reductase (NADPH) activity) [automatically integrated combinatorial: GO_REF:0000123]; step 3 (OAR1 3-oxoacyl-[acyl-carrier-protein] reductase (NADPH) activity) [automatically integrated combinatorial: GO_REF:0000123]
2. 3-oxoacyl-[acyl-carrier-protein] synthase activity, enabled by FAS2 [automatically integrated combinatorial: GO_REF:0000123]
   hydron + acyl-[acyl-carrier protein] => acetoacetyl-[acp] + acyl-carrier protein + carbon dioxide [GO_REF:0000123]
   occurs in: cytosol [GO_REF:0000123]
   part of: fatty acid elongation [GO_REF:0000123]
   provides input for step 4 (FAS2 3-oxoacyl-[acyl-carrier-protein] reductase (NADPH) activity) [automatically integrated combinatorial: GO_REF:0000123]; step 3 (OAR1 3-oxoacyl-[acyl-carrier-protein] reductase (NADPH) activity) [automatically integrated combinatorial: GO_REF:0000123]
3. 3-oxoacyl-[acyl-carrier-protein] reductase (NADPH) activity, enabled by OAR1 [automatically integrated combinatorial: GO_REF:0000123]
   acetoacetyl-[acp] + hydron + NADPH(4-) => (3R)-3-hydroxyacyl-[acyl-carrier-protein] + NADP(3-) [GO_REF:0000123]
   occurs in: cytosol [GO_REF:0000123]
   part of: fatty acid elongation [GO_REF:0000123]
   provides input for step 5 (FAS1 enoyl-[acyl-carrier-protein] reductase (NADPH) activity) [automatically integrated combinatorial: GO_REF:0000123]
4. 3-oxoacyl-[acyl-carrier-protein] reductase (NADPH) activity, enabled by FAS2 [automatically integrated combinatorial: GO_REF:0000123]
   acetoacetyl-[acp] + hydron + NADPH(4-) => NADP(3-) + (3R)-3-hydroxyacyl-[acyl-carrier-protein] [GO_REF:0000123]
   occurs in: cytosol [GO_REF:0000123]
   part of: fatty acid elongation [GO_REF:0000123]
   provides input for step 5 (FAS1 enoyl-[acyl-carrier-protein] reductase (NADPH) activity) [automatically integrated combinatorial: GO_REF:0000123]
5. enoyl-[acyl-carrier-protein] reductase (NADPH) activity, enabled by FAS1 [automatically integrated combinatorial: GO_REF:0000123]
   (3R)-3-hydroxyacyl-[acyl-carrier-protein] => water + acyl-[acyl-carrier protein] [GO_REF:0000123]
   occurs in: cytosol [GO_REF:0000123]
   part of: fatty acid elongation [GO_REF:0000123]
   provides input for step 6 (FAS1 fatty-acyl-CoA synthase activity) [automatically integrated combinatorial: GO_REF:0000123]
6. fatty-acyl-CoA synthase activity, enabled by FAS1 [automatically integrated combinatorial: GO_REF:0000123]
   hydron + NADPH(4-) + acyl-[acyl-carrier protein] => NADP(3-) + acyl-[acyl-carrier protein] [GO_REF:0000123]
   occurs in: cytosol [GO_REF:0000123]
   part of: fatty acid elongation [GO_REF:0000123]
   provides input for step 7 (FAS1 palmitoyltransferase activity) [automatically integrated combinatorial: GO_REF:0000123]
7. palmitoyltransferase activity, enabled by FAS1 [automatically integrated combinatorial: GO_REF:0000123]
   coenzyme A(4-) + palmitoyl-[acyl-carrier protein] => palmitoyl-CoA(4-) + palmitoyl-CoA(4-) [GO_REF:0000123]
   occurs in: cytosol [GO_REF:0000123]
   part of: fatty acid elongation [GO_REF:0000123]
   provides input for step 8 (TES1 palmitoyl-(protein) hydrolase activity) [automatically integrated combinatorial: GO_REF:0000123]
8. palmitoyl-(protein) hydrolase activity, enabled by TES1 [direct assay: PMID 10092594]
   water + palmitoyl-CoA(4-) => hydron + coenzyme A(4-) + hexadecanoate [GO_REF:0000123]
   occurs in: cytosol [GO_REF:0000123]
   part of: fatty acid elongation [GO_REF:0000123]

Gene products: CEM1, FAS1, FAS2, OAR1, TES1